Pathway figure: Predicted mechanism by which chloroquine kills the malaria parasite
Paper: Using a genome-scale metabolic network model to elucidate the mechanism of chloroquine action in Plasmodium falciparum. Shivendra G. Tewari, et al. Int J Parasitol Drugs Drug Resist. 2017 Aug;7(2):138-146. PMC5376308, Fig. 5
Automatic matches of the figure's words to Homo sapiens gene names (unchecked): SLC25A1, CUX1, DHODH, HBZ, HBB, GAPDH, GSTM1, HBG2, TPO, HBD, HBA2, HBQ1, HBA1, HBM, PAEP, BEX3, HBG1, VCAN, HBE1, PRKG1

Caption: Predicted mechanism by which chloroquine kills the malaria parasite. Chloroquine (CQN) leads to the accumulation of heme. Although the downstream consequences of this effect are unknown, our analysis suggests that the accumulated heme leads to inhibition of glyceraldehyde 3-phosphate dehydrogenase (GAPDH) and thioredoxin reductase (TrxR), and that the downstream effects of these inhibitory events are the major determinants of chloroquine efficacy. This hypothesis also provides a mechanistic explanation of how chloroquine inhibits DNA synthesis (, ). Abbreviations: CDP, cytidine diphosphate; CO2, carbon dioxide; dCDP, deoxycytidine diphosphate; dCTP, deoxycytidine triphosphate; DHODH, dihydroorotate dehydrogenase; dTDP, deoxythymidine diphosphate; dTTP, deoxythymidine triphosphate; G3P, glyceraldehyde 3-phosphate; H2O, water; H2O2, hydrogen peroxide; Hb, hemoglobin; Hz, hemozoin; NADPH, reduced nicotinamide adenine dinucleotide phosphate; NADP+, nicotinamide adenine dinucleotide phosphate; NDPK, nucleoside diphosphokinase; PEP, phosphoenolpyruvate; PGK, phosphoglycerate kinase; PGM, phosphoglycerate mutase; PPP, pentose phosphate pathway; RNR, ribonucleotide reductase; TCA, tricarboxylic acid; Tpx, thioredoxin peroxidase; Trx (S2), oxidized thioredoxin; Trx (SH2), reduced thioredoxin; UDP, uridine diphosphate.
